# C1a-C2a:S1a+*-*+O0:*-*
KEGG reaction class RC01534 (atom-type changes at the reaction centre, the different atoms and the matched atoms)

Substrate-product pairs
- Formaldehyde / Methanethiol

Reactions
- Methanethiol + Oxygen + H2O <=> Hydrogen sulfide + Formaldehyde + Hydrogen peroxide (R01851)

Orthologs
- methanethiol oxidase [EC:1.8.3.4] (K17285)
